# Mannobiose
KEGG compound C01728
Also called: alpha-1,6-Mannobiose; alpha-D-Manp-(1->6)-D-Manp

Properties
- Formula: C12H22O11
- Exact mass: 342.1162
- Mol weight: 342.30

Reactions
- Mannobiose + H2O <=> 2 D-Mannose (R10809, EC 3.2.1.163)

Classification
- Compounds with biological roles > Carbohydrates > Oligosaccharides > Disaccharides

Cross-references
- PubChem: 4865
- ChEBI: 28085 62357
- PDB-CCD: 6DM[PDBj]
- NIKKAJI: J15.292G
